selenocysteine biosynthesis II (archaea and eukaryotes)

Organism: Homo sapiens
Source: HumanCyc (Pathway Commons 12) PWY-6281

General Background Se0 is an essential trace element for humans. The best studied biological form of Se0 is the amino acid selenocysteine (sec). In selenocysteine the thiol group of cys is replaced by a selenol group. selenocysteine is considered to be the 21st genetically encoded amino acid because it is co-translationally inserted into nacent polypeptide chains at an in-frame UGA nonsnense codon in the mRNA. This is done by a decoding mechanism that involves a selenocysteine insertion sequence (SECIS) element in the mRNA and coordinated interactions between RNA-protein complexes. A model for the role of these cytoplasmic and nuclear supramolecular complex interactions in selenocysteine biosynthesis has been proposed (PMID 16508009). The function of selenocysteine in proteins remains to be completely defined, although its occurrence in the active site of some redox-active enzymes suggests a role in their catalytic mechanism. This pathway for selenocysteine biosynthesis is found in archaea and eukaryotes. About This Pathway The pathway shown here is found in humans (PMID 17194211). It is an indirect, tRNA-dependent pathway for amino acid biosynthesis in which the amino acid is synthesized on its tRNA. A non-cognate amino acid is first attached to the tRNA and is then converted to the cognate amino acid by tRNA-dependent modifying enzymes. Other examples of an indirect, tRNA-dependent amino acid biosynthetic pathway are pwy490-4 and L-glutamine biosynthesis II (tRNA-dependent) (as compared with tRNA charging). In this pathway, L-seryl-tRNAsec is first converted to O-phospho-L-seryl-tRNASec by a kinase and the O-phosphoserine-containing product is transformed to selenocysteine by SepSecS. selenophosphate is the Se0 donor, synthesized from cpd-678 and ATP by selenophosphate synthetase (in (PMID 17346238)). Reviewed in (PMID 18252769, 17916946). In this pathway of selenocysteine biosynthesis on tRNAsec, tRNAsec is charged with ser. The seryl moiety of the L-seryl-tRNAsec formed is phosphorylated by monomer-14956 to form an O-phospho-L-seryl-tRNASec intermediate which is then modified to L-selenocysteinyl-tRNAsec by cplx-7880. Thus, the backbone for selenocysteine is ser. Although the pathway is identical in archaea and eukaryota, a difference between them in tRNAsec identity elements for the phosphorylation reaction has been found. Reviewed in (PMID 18252769, 17916946). L-seryl-tRNAsec is first converted to O-phospho-L-seryl-tRNASec by monomer-14956 and the bound 3-phospho-L-serine is converted to selenocysteine by cplx-7880 using selenophosphate. Reviewed in (PMID 18252769, 17916946).
References, PMID: 17194211, 18252769, 17916946

Steps in order:

Step 1: tRNAsec + L-serine + ATP + H+ → L-seryl-tRNAsec + AMP + diphosphate
Inputs: ATP + ser + H+ + tRNAsec (SEC-tRNAs)
Outputs: diphosphate + L-seryl-tRNAsec (L-seryl-SEC-tRNAs) + AMP
Takes place in: cytosol
Catalyst: seryl-tRNA synthetase, mitochondrial precursor (SARS2) [mitochondrion] | SerRS (SARS1) [cytoplasm] (EC 6.1.1.11)
Leads to: step 2

Step 2: L-seryl-tRNAsec + ATP → O-phospho-L-seryl-tRNASec + ADP
Inputs: ATP + L-seryl-tRNAsec (L-seryl-SEC-tRNAs)
Outputs: O-phospho-L-seryl-tRNASec (O-phospho-L-seryl-tRNASecs) + ADP
Takes place in: cytosol
Catalyst: L-seryl-tRNA(Sec) kinase (PSTK) (EC 2.7.1.164)
Leads to: step 4

Step 3: selenide + ATP + H2O → selenophosphate + AMP + phosphate
Inputs: ATP + H2O + selenide
Outputs: selenophosphate + phosphate + AMP
Takes place in: cytosol
Catalyst: selenide water dikinase | Selenide, water dikinase 2 (SEPHS2) | Selenide, water dikinase 1 (SEPHS1) | selenide,water dikinase 2 (SEPHS2) (EC 2.7.9.3)
Leads to: step 4

Step 4: O-phospho-L-seryl-tRNASec + selenophosphate → L-selenocysteinyl-tRNAsec + diphosphate + H2O
Inputs: O-phospho-L-seryl-tRNASec (O-phospho-L-seryl-tRNASecs) + selenophosphate
Outputs: diphosphate + H2O + L-selenocysteinyl-tRNAsec
Takes place in: cytosol
Catalyst: LP (SEPSECS) (EC 2.9.1.2)

Participating genes (11): L-selenocysteinyl-tRNAsec, L-seryl-SEC-tRNAs, O-phospho-L-seryl-tRNASecs, PSTK, SARS1, SARS2, SEC-tRNAs, SEPHS1, SEPHS2, SEPSECS, selenide water dikinase